MNXR167041: reaction in the MetaNetX namespace

Reaction: XMP + H(+) + phosphate = XDP + H2O
Mass and charge balanced.
Compounds:
- XMP (MNXM1104385; chebi:57464), C10H11N4O9P, charge -2, SMILES O=C1NC(=O)C2=C(N1)N([C@@H]1O[C@H](COP(=O)([O-])[O-])[C@@H](O)[C@H]1O)C=N2
- H(+) (MNXM1; mnx:PROTON), H, charge 1, SMILES [H+]
- phosphate (MNXM9; chebi:43474), HO4P, charge -2, SMILES [H]OP(=O)([O-])[O-]
- XDP (MNXM4133; chebi:59884), C10H11N4O12P2, charge -3, SMILES O=C1NC(=O)C2=C(N1)N([C@@H]1O[C@H](COP(=O)([O-])OP(=O)([O-])[O-])[C@@H](O)[C@H]1O)C=N2
- H2O (WATER; mnx:WATER), H2O, charge 0, SMILES [H]O[H]

The same reaction in each source database:
- Rhea 35215: XDP + H2O = XMP + phosphate + H(+)
